GNAI1 (Homo sapiens): relations recorded in INOH
These relations were computed from reaction records, so a cited paper may support only one of the underlying steps. Where INOH names a whole class, such as kinases, every member is listed, tested or not.

GNAI1 is in a complex with RGS1 [PMID 14762218]; RGS10 [PMID 14762218]; RGS11 [PMID 14762218]; RGS12 [PMID 14762218]; RGS13 [PMID 14762218]; RGS14 [PMID 14762218]; RGS16 [PMID 14762218]; RGS17 [PMID 14762218]; RGS18 [PMID 14762218]; RGS19 [PMID 14762218]; RGS2 [PMID 14762218]; RGS20 [PMID 14762218, 20859254]; RGS3 [PMID 14762218]; RGS4 [PMID 14762218]; RGS5 [PMID 14762218]; RGS6 [PMID 14762218]; RGS7 [PMID 14762218]; RGS8 [PMID 14762218]; RGS9 [PMID 14762218].